TRAJ10 (Homo sapiens): relations recorded in Comparative Toxicogenomics Database

TRAJ10 is affected by S-(1,2-dichlorovinyl)-L-cysteine [PMID 35811015]; lipopolysaccharide [PMID 35811015].